theaflavine gallate
Rattus norvegicus, Comparative Toxicogenomics Database, MeSH C088983

Interactions in context:
- theaflavine gallate inhibits the reaction [Tetrachlorodibenzodioxin binds to and affects the activity of AHR protein] (PMID 15914905)
- [theaflavin co-treated with theaflavine gallate co-treated with theaflavin-3,3'-digallate] inhibits the reaction [Tobacco Smoke Pollution results in increased expression of and results in increased phosphorylation of EGFR protein] (PMID 21475988)
- [theaflavin co-treated with theaflavine gallate co-treated with theaflavin-3,3'-digallate] inhibits the reaction [Tobacco Smoke Pollution results in increased expression of EGFR mRNA] (PMID 21475988)
- [theaflavin co-treated with theaflavine gallate co-treated with theaflavin-3,3'-digallate] inhibits the reaction [Tobacco Smoke Pollution results in increased expression of and results in increased phosphorylation of MUC5AC protein] (PMID 21475988)
- [theaflavin co-treated with theaflavine gallate co-treated with theaflavin-3,3'-digallate] inhibits the reaction [Tobacco Smoke Pollution results in increased expression of MUC5AC mRNA] (PMID 21475988)
